A biochemical reaction

[Equation]
Ethanol + NAD+ <=> Acetaldehyde + NADH + H+

[Compounds]
- NAD+ (C00003, C21H28N7O14P2)
- NADH (C00004, C21H29N7O14P2)
- H+ (C00080, H)
- Acetaldehyde (C00084, C2H4O)
- Ethanol (C00469, C2H6O)

[Substrate-product pairs]
- NAD+ / NADH (RC00001)
- Acetaldehyde / Ethanol (RC00088)

[Pathways]
- Glycolysis / Gluconeogenesis (map00010)
- Pyruvate metabolism (map00620)
- Metabolic pathways (map01100)
- Biosynthesis of secondary metabolites (map01110)
- Microbial metabolism in diverse environments (map01120)

The reaction described above: ethanol:NAD+ oxidoreductase
KEGG reaction R00754

[Enzymes]
- alcohol dehydrogenase (EC 1.1.1.1)
- alcohol dehydrogenase [NAD(P)+] (EC 1.1.1.71)

[Orthologs]
- alcohol dehydrogenase (ADH, K00001): Arabidopsis AT1G32780, AT1G64710, AT5G24760
- S-(hydroxymethyl)glutathione dehydrogenase / alcohol dehydrogenase (frmA, ADH5, K00121): human ADH5; budding yeast SFA1; Arabidopsis AT1G22430, AT1G22440, AT4G22110, AT5G42250, HOT5; E. coli frmA
- alcohol dehydrogenase (eutG, K04022): E. coli eutG
- acetaldehyde dehydrogenase / alcohol dehydrogenase (adhE, K04072): E. coli adhE
- alcohol dehydrogenase 1/7 (ADH1_7, K13951): human ADH1A, ADH1B, ADH1C, ADH7
- alcohol dehydrogenase 6 (ADH6, K13952): human ADH6
- alcohol dehydrogenase, propanol-preferring (adhP, K13953): budding yeast ADH5, ADH3, ADH2, ADH1; E. coli adhP
- alcohol dehydrogenase (yiaY, K13954): budding yeast ADH4; E. coli yiaY
- alcohol dehydrogenase 4 (ADH4, K13980): human ADH4
- alcohol dehydrogenase class-P (ADH1, K18857): Arabidopsis AT1G32780, AT1G64710, ADH1, AT5G24760
- alcohol / (R,R)-butanediol / aldehyde dehydrogenase (adh, K28615)

[Comment]
- NADP+ (ec 1.1.1.71, see R00746)

[Cross-references]
- RHEA: 25293
